2-hydroxyparaconate and itatartarate biosynthesis (MetaCyc pathway; reactions matched in BKMS-react)

1. itaconate + dioxygen + reduced [NADPH-hemoprotein reductase] + H+ = 2-hydroxyparaconate + H2O + oxidized [NADPH-hemoprotein reductase]
   enzyme:  (EC 1.14.14)
   note: natural substrates, generic, protein
   ids: MetaCyc RXN-19903
2. 2-hydroxyparaconate + dioxygen = itatartarate + H+
   enzyme:  (EC 1.13.11.M10)
   note: natural substrates
   ids: MetaCyc RXN-19904
Gene names in square brackets are Swiss-Prot proteins with that EC number.